D-lysine(in) + L-ornithine(out) = D-lysine(out) + L-ornithine(in)
Rhea reaction RHEA:73483

Left side:
- D-lysine [D-lysinium(1+)] (inside): CHEBI:32557; formula C6H15N2O2, charge 1; SMILES [NH3+]CCCC[C@@H]([NH3+])C(=O)[O-]
- L-ornithine [L-ornithinium(1+)] (outside): CHEBI:46911; formula C5H13N2O2, charge 1; SMILES [NH3+]CCC[C@H]([NH3+])C(=O)[O-]
Right side:
- D-lysine [D-lysinium(1+)] (outside): CHEBI:32557; formula C6H15N2O2, charge 1; SMILES [NH3+]CCCC[C@@H]([NH3+])C(=O)[O-]
- L-ornithine [L-ornithinium(1+)] (inside): CHEBI:46911; formula C5H13N2O2, charge 1; SMILES [NH3+]CCC[C@H]([NH3+])C(=O)[O-]
Reaction SMILES (left to right): [NH3+]CCCC[C@@H]([NH3+])C(=O)[O-].[NH3+]CCC[C@H]([NH3+])C(=O)[O-]>>[NH3+]CCCC[C@@H]([NH3+])C(=O)[O-].[NH3+]CCC[C@H]([NH3+])C(=O)[O-]
Status: approved, transport across a membrane, chemically balanced.

Enzymes curated in Swiss-Prot (1 proteins, 1 organisms):
- Homo sapiens (Human): SLC25A2, Mitochondrial ornithine transporter 2 (Q9BXI2; experimental; PMID:12807890)

Literature: PMID:12807890
